D-glycero-D-manno-heptose 7-phosphate biosynthesis in Pseudomonas entomophila (strain DSM 28517 / CCUG 61470 / CECT 7985 / L48)

Class: Carbohydrate biosynthesis

Sub-pathway: D-glycero-alpha-D-manno-heptose 7-phosphate and D-glycero-beta-D-manno-heptose 7-phosphate from sedoheptulose 7-phosphate
Step 1 of 1: Phosphoheptose isomerase, gene gmhA (PSEEN4498), UniProt Q1I5A5, EC 5.3.1.28
  2 D-sedoheptulose 7-phosphate = D-glycero-alpha-D-manno-heptose 7-phosphate + D-glycero-beta-D-manno-heptose 7-phosphate [RHEA:27489]
  Cofactors: Zn(2+)
  Location: Cytoplasm
  Function: Catalyzes the isomerization of sedoheptulose 7-phosphate in D-glycero-D-manno-heptose 7-phosphate.
  Evidence for the pathway: by sequence model
